Calcineurin and miR-133 in hypertrophic heart
miR-133: A Suppressor of Cardiac Remodeling?. Ning Li, et al. Front Pharmacol. 2018;9:903. PMC6107689, F4

The proposed mechanisms for the reciprocal repression between calcineurin and miR-133 in hypertrophic heart. (A) Either exogenous miR-133 supplement or endogenous miR-133 increase gives rise to the transcriptional repression of calcineurin and suppression of NFAT, causing the increased miR-133 level. Eventually, the increased miR-133 further enhanced miR-133 expression. (B) The calcineurin/ NFAT signaling is activated by pathological stimuli, giving rise to the downregulation of miR-133 expression. The decreased miR-133 induces the enhancement of calcineurin transcription. Consequently, the activated calcineurin triggers the further increase of calcineurin/ NFAT pathway. ↑, increase; ↓, decrease.

Candidate Homo sapiens genes, from OCR of the figure and alias matching: NFATC1, NFATC3, NFAT5, NFATC4, NFATC2, PPP3R2, PPP3R1, PPP3CB, PPP3CC, PPP3CA
